Organism: Homo sapiens
Assembly: Heterodimer

Components:
- CCNB2 (G2/mitotic-specific cyclin-B2, UniProt O95067), 1 copy
- CDK1 (Cyclin-dependent kinase 1, UniProt P06493), 1 copy

EC: 2.7.11.23, 2.7.11.22
Reactome: R-HSA-68898, R-HSA-170152
Evidence: biological system reconstruction evidence based on paralogy evidence used in manual assertion (ECO:0005546)

Complex: Cyclin B2-CDK1 complex
Complex Portal accession: CPX-2008
Also called: Cyclin B2-CDC2 complex; Maturation promoting factor; MPF

Cyclin-dependent protein kinase complex. Required for G2 to M phase transition of the mitotic cell cycle. Complex formation enables substrate binding to the kinase, leads to a rearrangement of the catalytic site and exposes Thr-161 of CDK1 for phosphorylation and subsequent activation.

Gene Ontology: cyclin B2-CDK1 complex (GO:0097126); G2/M transition of mitotic cell cycle (GO:0000086)